# FadP regulon

Organism: Burkholderia vietnamiensis G4
Source: RegPrecise 3
Regulator type: Transcription factor
Size: 19 genes in 8 operons
Method: comparative genomics reconstruction; positions are relative to the first gene's start codon

Regulated operons:
Operon etfD
  Site: TAGAACGATCGTGCTA at -104 (score 5.7)
  etfD (Bcep1808_1426): Electron transfer flavoprotein-ubiquinone oxidoreductase (EC 1.5.5.1)
Operon fadD2
  Site: TGGCACGATCGTTCGC at -61 (score 5.2)
  fadD2 (Bcep1808_2651): Long-chain-fatty-acid--CoA ligase (EC 6.2.1.3)
Operon fadD1
  Site: TAGCACGACCATTCGA at -39 (score 5.3)
  fadD1 (Bcep1808_0523): Long-chain-fatty-acid--CoA ligase (EC 6.2.1.3)
Operon fadP-acdH-acdB-acdA-echH
  Site: TAGTACGGCCGTTCGA at -52 (score 5.3)
  fadP (Bcep1808_2828): Predicted transcriptional regulator for fatty acid degradation FadP, TetR family
  acdH (Bcep1808_2827): Acyl-CoA dehydrogenase (EC 1.3.99.3)
  acdB (Bcep1808_2826): Enoyl-CoA hydratase (EC 4.2.1.17) / 3,2-trans-enoyl-CoA isomerase (EC 5.3.3.8) / 3-hydroxyacyl-CoA dehydrogenase (EC 1.1.1.35)
  acdA (Bcep1808_2825): 3-ketoacyl-CoA thiolase (EC 2.3.1.16) @ Acetyl-CoA acetyltransferase (EC 2.3.1.9)
  echH (Bcep1808_2824): Enoyl-CoA hydratase (EC 4.2.1.17)
Operon fadB-pncA-fadA
  Site: TTGAACGACCGTTCTT at -116 (score 5.4)
  fadB (Bcep1808_1838): Enoyl-CoA hydratase (EC 4.2.1.17) / Delta(3)-cis-delta(2)-trans-enoyl-CoA isomerase (EC 5.3.3.8) / 3-hydroxyacyl-CoA dehydrogenase (EC 1.1.1.35) / 3-hydroxybutyryl-CoA epimerase (EC 5.1.2.3)
  pncA (Bcep1808_1837): Nicotinamidase (EC 3.5.1.19)
  fadA (Bcep1808_1836): 3-ketoacyl-CoA thiolase (EC 2.3.1.16)
Operon nppD
  Site: TCGCACGATCGTTCGT at -131 (score 5.5)
  nppD (Bcep1808_3054): 2-nitropropane dioxygenase NPD
Operon etfB-etfA
  Site: TAGAACGATCGTTCGC at -140 (score 5.6)
  etfB (Bcep1808_0983): Electron transfer flavoprotein, beta subunit
  etfA (Bcep1808_0984): Electron transfer flavoprotein, alpha subunit
Operon Bcep1808_2318-acdQ-acdP-maoC-echI
  Site: TAGCACGGTCGTTCAA at -60 (score 5.4)
  Bcep1808_2318: Conserved hypothetical protein DUF1178
  acdQ (Bcep1808_2317): Acyl-CoA dehydrogenase domain protein
  acdP (Bcep1808_2316): acyl-CoA dehydrogenase domain-containing protein
  maoC (Bcep1808_2315): Putative (R)-specific enoyl-CoA hydratase, MaoC- like
  echI (Bcep1808_2314): MaoC domain protein dehydratase

Biological process: Fatty acid degradation
Regulator family: TetR
Regulator locus tag: Bcep1808_2828
Regulog: FadP - Burkholderia
